ModelSEED biochemistry: reactions without an EC number (Primary Database) (part 79 of 108)

21104 reactions.

H2O + Fe(III)-[N-(2,3-dihydroxybenzoyl)-L-serine]2 <=> 2,3-Dihydroxy-N-benzoyl-L-serine + dihydroxybenzoylserine-iron
  59264, rxn54634; Rhea 59264, 59265, 59266, 59267
H2O + Sulfur-Acceptors + N(6)-methyl-L-lysyl-[protein] <=> Formaldehyde + Donor-H2 + L-lysyl-[protein]
  59268, rxn54635; Rhea 59268, 59269, 59270, 59271; not balanced as written (CPDFORMERROR)
L-Asparagine <=> D-Asparagine
  59280, rxn54636; MetaCyc RXN-20896; Rhea 59280, 59281, 59282, 59283
H2O + beta-D-glucosyl-(1<->1)-N-octadecanoylsphing-4-enine <=> D-Glucose + N-octadecanoylsphing-4-enine
  59284, rxn54637; dG'0 -3.0 +/- 0.5 kcal/mol (eQuilibrator); Rhea 59284, 59285, 59286, 59287
H2O + D-Glucosylsphingosine <=> D-Glucose + Sphingoid
  59288, rxn54638; dG'0 -1.7 +/- 0.4 kcal/mol (eQuilibrator); Rhea 59288, 59289, 59290, 59291
H2O + beta-D-galactosyl-(1<->1')-N-octadecanoylsphing-4-enine <=> Galactose + N-octadecanoylsphing-4-enine
  59292, rxn54639; dG'0 -1.4 +/- 0.6 kcal/mol (eQuilibrator); Rhea 59292, 59293, 59294, 59295
O2 + 2 L-Ascorbate + an N-acylglycine <=> H2O + H+ + 2 Ascorbate radical + an N-acyl-(2S)-hydroxyglycine
  59296, rxn54640; Rhea 59296, 59297, 59298, 59299
3-phosphoadenylylsulfate + Photinus luciferin <=> Adenosine 3-5-bisphosphate + H+ + firefly D-sulfoluciferin
  59300, rxn54641; Rhea 59300, 59301, 59302, 59303
3-phosphoadenylylsulfate + (4R)-2-(6-hydroxy-1,3-benzothiazol-2-yl)-4,5-dihydro-1,3-thiazole-4-carboxylate <=> Adenosine 3-5-bisphosphate + H+ + firefly L-sulfoluciferin
  59304, rxn54642; Rhea 59304, 59305, 59306, 59307
H2O + Cellobiose-1,5-lactone <=> H+ + 4-O-beta-D-glucopyranosyl-D-gluconate
  59320, rxn54643; dG'0 -4.8 +/- 0.6 kcal/mol (eQuilibrator); Rhea 59320, 59321, 59322, 59323
O2 + Xylose => H2O2 + D-Xylonolactone
  59324, rxn54644; Rhea 59324, 59325, 59326, 59327
1'-Hydroxy-gamma-carotene + Sulfur-Acceptors <=> 2 H+ + Myxocoxanthin + Donor-H2
  59332, rxn54645; Rhea 59332, 59333, 59334, 59335; not balanced as written (CI:2)
Chloroxanthin + Sulfur-Acceptors <=> 2 H+ + Demethylspheroidene + Donor-H2
  59336, rxn54646; Rhea 59336, 59337, 59338, 59339; not balanced as written (CI:2)
1,1'-dihydroxy-1,1',2,2'-tetrahydroneurosporene + Sulfur-Acceptors <=> 2 H+ + Donor-H2 + 1'-hydroxy-demethylspheroidene
  59340, rxn54647; Rhea 59340, 59341, 59342, 59343; not balanced as written (CI:2)
O2 + Maltose => H2O2 + D-maltobiono-1,5-lactone
  59344, rxn54648; Rhea 59344, 59345, 59346, 59347
H2O + D-maltobiono-1,5-lactone => H+ + D-maltobionate
  59348, rxn54649; dG'0 -4.8 +/- 0.6 kcal/mol (eQuilibrator); Rhea 59348, 59349, 59350, 59351
O2 + beta-Lactose => H2O2 + lactobiono-1,5-lactone
  59352, rxn54650; Rhea 59352, 59353, 59354, 59355
H2O + lactobiono-1,5-lactone <=> H+ + lactobionate
  59356, rxn54651; dG'0 -4.8 +/- 0.6 kcal/mol (eQuilibrator); Rhea 59356, 59357, 59358, 59359
H2O + 1-octadecanoyl-2-(9,10-epoxyoctadecanoyl)-sn-glycero-3-phospho-L-serine => H+ + cis-9,10-Epoxystearic acid + 1-octadecanoyl-sn-glycero-3-phosphoserine
  59364, rxn54652; dG'0 -6.7 +/- 0.6 kcal/mol (eQuilibrator); Rhea 59364, 59365, 59366, 59367
H2O + 1-octadecanoyl-2-(10-hydroxyoctadecanoyl)-sn-glycero-3-phospho-L-serine => H+ + 10-hydroxyoctadecanoate + 1-octadecanoyl-sn-glycero-3-phosphoserine
  59368, rxn54653; dG'0 -6.7 +/- 0.6 kcal/mol (eQuilibrator); Rhea 59368, 59369, 59370, 59371
H2O + 1-hexadecanoyl-2-(10-hydroxyoctadecanoyl)-sn-glycero-3-phospho-L-serine => H+ + 10-hydroxyoctadecanoate + 1-hexadecanoyl-sn-glycero-3-phospho-L-serine
  59372, rxn54654; dG'0 -6.7 +/- 0.6 kcal/mol (eQuilibrator); Rhea 59372, 59373, 59374, 59375
ADC => 4-amino-4-deoxyprephenate
  59376, rxn54655; MetaCyc RXN-20192; Rhea 59376, 59377, 59378, 59379
NAD + 4-amino-4-deoxyprephenate => NADH + CO2 + H+ + 3-(4-aminophenyl)pyruvate
  59380, rxn54656; MetaCyc RXN-20193; Rhea 59380, 59381, 59382, 59383
2-Oxoglutarate + p-Aminophenylalanine <=> L-Glutamate + 3-(4-aminophenyl)pyruvate
  59384, rxn54657; dG'0 -1.6 +/- 0.5 kcal/mol (eQuilibrator); MetaCyc RXN-20194; Rhea 59384, 59385, 59386, 59387
Acetyl-CoA + L-seryl-[protein] <=> CoA + O-acetyl-L-seryl-[protein]
  59392, rxn54658; Rhea 59392, 59393, 59394, 59395; not balanced as written (CPDFORMERROR)
L-Leucine <=> D-Leucine
  59396, rxn54659; dG'0 -0.0 +/- 0.0 kcal/mol (openTECR); MetaCyc RXN-20895; Rhea 59396, 59397, 59398, 59399
L-Norleucine <=> D-2-aminohexanoate
  59400, rxn54660; dG'0 0.0 +/- 0.0 kcal/mol (eQuilibrator); Rhea 59400, 59401, 59402, 59403
ATP + p-Aminophenylalanine + holo-[peptidyl-carrier protein] <=> PPi + AMP + 4-amino-L-phenylalanyl-[peptidyl-carrier protein]
  59436, rxn54661; Rhea 59436, 59437, 59438, 59439; not balanced as written (CPDFORMERROR)
NADPH + H+ + (-)-DCA <=> NADP + (S)-isodihydrodehydrodiconiferyl alcohol
  59440, rxn54662; Rhea 59440, 59441, 59442, 59443
1,1'-Dihydroxy-1,1',2,2'-tetrahydrolycopene + Sulfur-Acceptors <=> 2 H+ + Donor-H2 + 1,1'-dihydroxy-3,4-didehydro-1,2-dihydrolycopene
  59444, rxn54663; Rhea 59444, 59445, 59446, 59447; not balanced as written (CI:2)
NADP + Hexadecanol <=> NADPH + H+ + Hexadecanal
  59460, rxn54664; dG'0 6.9 +/- 0.3 kcal/mol (eQuilibrator); Rhea 59460, 59461, 59462, 59463
NADP + 1-octadecanol <=> NADPH + H+ + Octadecanal
  59464, rxn54665; dG'0 6.9 +/- 0.3 kcal/mol (eQuilibrator); Rhea 59464, 59465, 59466, 59467
H2O + Cyclic GMP-AMP <=> H+ + Gp(2'-5')Ap(3')
  59472, rxn54666; Rhea 59472, 59473, 59474, 59475
2 ATP + L-Phenylalanine + 3 H+ + Benzoate + 2 Donor-H2 <=> 2 PPi + 2 AMP + 2 Sulfur-Acceptors + N-benzoyl-L-phenylalaninol
  59476, rxn54667; Rhea 59476, 59477, 59478, 59479; not balanced as written (CI:-4)
H2O + Arsenite + 2 Fe(III)-[cytochrome c] <=> 3 H+ + Arsenate + 2 Fe(II)-[cytochrome c]
  59484, rxn54668; Rhea 59484, 59485, 59486, 59487; not balanced as written (CPDFORMERROR)
ATP + Undecaprenyl-diphospho-N-acetylmuramoyl-(N-acetylglucosamine)-L-alanyl-gamma-D-glutamyl-L-lysyl-D-alanyl-D-alanine <=> ADP + beta-D-GlcNAc-(1->4)-Mur2Ac(oyl-L-Ala-gamma-D-O-P-Glu-L-Lys-D-Ala-D-Ala)-di-trans,octa-cis-undecaprenyl diphosphate
  59488, rxn54669; dG'0 5.0 +/- 0.4 kcal/mol (eQuilibrator); Rhea 59488, 59489, 59490, 59491
Geranyldiphosphate + L-tryptophyl-[protein] <=> PPi + (2S,3R)-3-geranyl-2,3-dihydro-2,N(alpha)-cyclo-L-tryptophyl-[protein]
  59492, rxn54670; Rhea 59492, 59493, 59494, 59495; not balanced as written (CPDFORMERROR)
O2 + (20S)-20-O-(beta-D-glucosyl)-3-hydroxydammarene + reduced [NADPH--hemoprotein reductase] <=> H2O + H+ + (20S)-ginsenoside C-K + oxidized [NADPH--hemoprotein reductase]
  59496, rxn54671; Rhea 59496, 59497, 59498, 59499; not balanced as written (CPDFORMERROR)
H2O + 1D-myo-inositol 6-diphospho-(1,2,4,5)-tetrakisphosphate => Phosphate + 2 H+ + Inositol 1,3,4,5,6-pentakisphosphate
  59500, rxn54672; dG'0 -9.3 +/- 0.7 kcal/mol (eQuilibrator); Rhea 59500, 59501, 59502, 59503
H+ + Cholesterol + glycyl-L-cysteinyl-[protein] <=> N-terminal L-cysteinyl-[protein] + [protein]-C-terminal glycyl cholesterol ester
  59504, rxn54673; Rhea 59504, 59505, 59506, 59507; not balanced as written (CPDFORMERROR)
Fumarate + L-cysteinyl-[protein] <=> S-(2-succinyl)-L-cysteinyl-[protein]
  59508, rxn54674; Rhea 59508, 59509, 59510, 59511; not balanced as written (CPDFORMERROR)
Aspirin + L-seryl-[protein] <=> SALC + O-acetyl-L-seryl-[protein]
  59512, rxn54675; Rhea 59512, 59513, 59514, 59515; not balanced as written (CPDFORMERROR)
Aspirin + L-lysyl-[protein] <=> H+ + SALC + N(6)-acetyl-L-lysyl-[protein]
  59516, rxn54676; Rhea 59516, 59517, 59518, 59519; not balanced as written (CPDFORMERROR)
H+ + 9S,10-epoxy-(10,12Z)-octadecadienoate + L-aspartyl-[protein] <=> 9-O-10-oxo-(12Z)-octadecenoate L-aspartatyl ester-[protein]
  59524, rxn54677; Rhea 59524, 59525, 59526, 59527; not balanced as written (CPDFORMERROR)
Palmitoyl-CoA + N-terminal L-cysteinyl-[protein] <=> CoA + H+ + N-terminal N-hexadecanoyl-L-cysteinyl-[protein]
  59528, rxn54678; Rhea 59528, 59529, 59530, 59531; not balanced as written (CPDFORMERROR)
S-Adenosyl-L-methionine + (+)-Reticuline <=> S-Adenosyl-homocysteine + H+ + (S)-codamine
  59532, rxn54679; Rhea 59532, 59533, 59534, 59535
ATP + Butyryl-CoA + H2CO3 <=> ADP + Phosphate + H+ + (2R)-Ethylmalonyl-CoA
  59536, rxn54680; dG'0 -2.5 +/- 0.4 kcal/mol (eQuilibrator); Rhea 59536, 59537, 59538, 59539
H+ + (2R)-Ethylmalonyl-CoA => CO2 + Butyryl-CoA
  59540, rxn54681; Rhea 59540, 59541, 59542, 59543
O2 + Chitobiose => H2O2 + N,N'-diacetylchitobiono-1,5-lactone
  59544, rxn54682; Rhea 59544, 59545, 59546, 59547
O2 + chitotriose => H2O2 + N,N',N''-triacetylchitotriono-1,5-lactone
  59548, rxn54683; Rhea 59548, 59549, 59550, 59551
O2 + N,N',N'',N'''-tetraacetyl chitotetraose => H2O2 + N,N',N'',N'''-tetraacetylchitotetraono-1,5-lactone
  59552, rxn54684; Rhea 59552, 59553, 59554, 59555
H2O + N,N'-diacetylchitobiono-1,5-lactone <=> H+ + N,N'-diacetylchitobionate
  59556, rxn54685; dG'0 -5.3 +/- 0.7 kcal/mol (eQuilibrator); Rhea 59556, 59557, 59558, 59559
H2O + N,N',N''-triacetylchitotriono-1,5-lactone <=> H+ + N,N',N''-triacetylchitotrionate
  59560, rxn54686; dG'0 -5.3 +/- 0.7 kcal/mol (eQuilibrator); Rhea 59560, 59561, 59562, 59563
H2O + N,N',N'',N'''-tetraacetylchitotetraono-1,5-lactone <=> H+ + N,N',N'',N'''-tetraacetylchitotetraonate
  59564, rxn54687; dG'0 -5.3 +/- 0.7 kcal/mol (eQuilibrator); Rhea 59564, 59565, 59566, 59567
Palmitoyl-CoA + N-terminal L-cysteinyl-[protein]-C-terminal glycyl cholesterol ester <=> CoA + H+ + N-terminal N-hexadecanoyl-L-cysteinyl-[protein]-C-terminal glycyl cholesterol ester
  59580, rxn54688; Rhea 59580, 59581, 59582, 59583; not balanced as written (CPDFORMERROR)
ATP + Ornithine + beta-Alanine <=> ADP + Phosphate + H+ + beta-alanyl-L-ornithine
  59588, rxn54689; Rhea 59588, 59589, 59590, 59591
H2O + O2 + diaminopropiophenone => NH3 + H2O2 + 3-(2-aminophenyl)-3-oxopropanal
  59596, rxn54690; Rhea 59596, 59597, 59598, 59599
H2O + O2 + Spermidine => NH3 + H2O2 + N-(4-aminobutyl)-3-aminopropanal
  59604, rxn54691; Rhea 59604, 59605, 59606, 59607
H2O + beta-alanyl-L-ornithine <=> Ornithine + beta-Alanine
  59612, rxn54692; Rhea 59612, 59613, 59614, 59615
H2O + N(2)-(4-aminobutanoyl)-L-lysine <=> L-Lysine + GABA
  59620, rxn54693; dG'0 -3.4 +/- 0.7 kcal/mol (eQuilibrator); Rhea 59620, 59621, 59622, 59623
H2O + N(2)-(4-aminobutanoyl)-L-ornithine <=> Ornithine + GABA
  59624, rxn54694; Rhea 59624, 59625, 59626, 59627
H2O + N(2)-(4-aminobutanoyl)-L-arginine <=> L-Arginine + GABA
  59628, rxn54695; Rhea 59628, 59629, 59630, 59631
O2 + Xylobiose => H2O2 + D-xylobiono-1,5-lactone
  59632, rxn54696; Rhea 59632, 59633, 59634, 59635
O2 + xylotriose => H2O2 + D-xylotriono-1,5-lactone
  59636, rxn54697; Rhea 59636, 59637, 59638, 59639
O2 + xylotetraose => H2O2 + D-xylotetraono-1,5-lactone
  59640, rxn54698; Rhea 59640, 59641, 59642, 59643
H2O + D-xylobiono-1,5-lactone <=> H+ + D-xylobionate
  59644, rxn54699; dG'0 -5.0 +/- 0.6 kcal/mol (eQuilibrator); Rhea 59644, 59645, 59646, 59647
H2O + D-xylotriono-1,5-lactone <=> H+ + D-xylotrionate
  59648, rxn54700; dG'0 -5.0 +/- 0.6 kcal/mol (eQuilibrator); Rhea 59648, 59649, 59650, 59651
H2O + D-xylotetraono-1,5-lactone <=> H+ + D-xylotetraonate
  59652, rxn54701; dG'0 -5.0 +/- 0.6 kcal/mol (eQuilibrator); Rhea 59652, 59653, 59654, 59655
O2 + Cellotriose => H2O2 + D-cellotriono-1,5-lactone
  59656, rxn54702; Rhea 59656, 59657, 59658, 59659
O2 + Cellotetraose => H2O2 + D-cellotetraono-1,5-lactone
  59660, rxn54703; Rhea 59660, 59661, 59662, 59663
O2 + D-cellopentaose => H2O2 + D-cellopentaono-1,5-lactone
  59664, rxn54704; Rhea 59664, 59665, 59666, 59667
O2 + D-cellohexaose => H2O2 + D-cellohexaono-1,5-lactone
  59668, rxn54705; Rhea 59668, 59669, 59670, 59671
O2 + Amylotriose => H2O2 + D-maltotriono-1,5-lactone
  59672, rxn54706; Rhea 59672, 59673, 59674, 59675
O2 + Maltotetraose => H2O2 + D-maltotetraono-1,5-lactone
  59676, rxn54707; Rhea 59676, 59677, 59678, 59679
O2 + Maltopentaose => H2O2 + D-maltopentaono-1,5-lactone
  59680, rxn54708; Rhea 59680, 59681, 59682, 59683
O2 + Maltohexaose => H2O2 + D-maltohexaono-1,5-lactone
  59684, rxn54709; Rhea 59684, 59685, 59686, 59687
O2 + Celloheptaose => H2O2 + D-maltoheptaono-1,5-lactone
  59688, rxn54710; Rhea 59688, 59689, 59690, 59691
H2O + D-cellotriono-1,5-lactone <=> H+ + D-cellotrionate
  59692, rxn54711; dG'0 -4.8 +/- 0.6 kcal/mol (eQuilibrator); Rhea 59692, 59693, 59694, 59695
H2O + D-cellotetraono-1,5-lactone <=> H+ + D-cellotetraonate
  59696, rxn54712; dG'0 -4.8 +/- 0.6 kcal/mol (eQuilibrator); Rhea 59696, 59697, 59698, 59699
H2O + D-cellopentaono-1,5-lactone <=> H+ + D-cellopentaonate
  59700, rxn54713; dG'0 -4.8 +/- 0.6 kcal/mol (eQuilibrator); Rhea 59700, 59701, 59702, 59703
H2O + D-cellohexaono-1,5-lactone <=> H+ + D-cellohexaonate
  59704, rxn54714; dG'0 -4.8 +/- 0.6 kcal/mol (eQuilibrator); Rhea 59704, 59705, 59706, 59707
H2O + D-maltotriono-1,5-lactone => H+ + D-maltotrionate
  59708, rxn54715; dG'0 -4.8 +/- 0.6 kcal/mol (eQuilibrator); Rhea 59708, 59709, 59710, 59711
H2O + D-maltotetraono-1,5-lactone => H+ + D-maltotetraonate
  59712, rxn54716; dG'0 -4.8 +/- 0.6 kcal/mol (eQuilibrator); Rhea 59712, 59713, 59714, 59715
H2O + D-maltopentaono-1,5-lactone => H+ + D-maltopentaonate
  59716, rxn54717; dG'0 -4.8 +/- 0.6 kcal/mol (eQuilibrator); Rhea 59716, 59717, 59718, 59719
H2O + D-maltohexaono-1,5-lactone => H+ + D-maltohexaonate
  59720, rxn54718; dG'0 -4.8 +/- 0.6 kcal/mol (eQuilibrator); Rhea 59720, 59721, 59722, 59723
H2O + D-maltoheptaono-1,5-lactone => H+ + D-maltoheptaonate
  59724, rxn54719; dG'0 -4.8 +/- 0.6 kcal/mol (eQuilibrator); Rhea 59724, 59725, 59726, 59727
Biotinyl-5-AMP + L-lysyl-[protein] <=> AMP + 2 H+ + N(6)-biotinyl-L-lysyl-[protein]
  59732, rxn54720; Rhea 59732, 59733, 59734, 59735; not balanced as written (CPDFORMERROR)
Myristoyl-CoA + L-cysteinyl-[protein] <=> CoA + S-tetradecanoyl-L-cysteinyl-[protein]
  59736, rxn54721; Rhea 59736, 59737, 59738, 59739; not balanced as written (CPDFORMERROR)
strcoa + L-cysteinyl-[protein] <=> CoA + S-octadecanoyl-L-cysteinyl-[protein]
  59740, rxn54722; Rhea 59740, 59741, 59742, 59743; not balanced as written (CPDFORMERROR)
Oleoyl-CoA + L-cysteinyl-[protein] <=> CoA + S-(9Z-octadecenoyl)-L-cysteinyl-[protein]
  59744, rxn54723; Rhea 59744, 59745, 59746, 59747; not balanced as written (CPDFORMERROR)
Arachidonyl-CoA + L-cysteinyl-[protein] <=> CoA + S-(5Z,8Z,11Z,14Z-eicosatetraenoyl)-L-cysteinyl-[protein]
  59748, rxn54724; Rhea 59748, 59749, 59750, 59751; not balanced as written (CPDFORMERROR)
Myristoyl-CoA + L-lysyl-[protein] <=> CoA + H+ + N(6)-tetradecanoyl-L-lysyl-[protein]
  59752, rxn54725; Rhea 59752, 59753, 59754, 59755; not balanced as written (CPDFORMERROR)
S-Adenosyl-L-methionine + L-Arginine <=> S-Adenosyl-homocysteine + H+ + Ngamma-Monomethyl-L-arginine
  59756, rxn54726; MetaCyc RXN-22539; Rhea 59756, 59757, 59758, 59759
strcoa + L-lysyl-/S-(2E,6E,10E)-geranylgeranyl-L-cysteinyl-[protein] <=> CoA + H+ + N(6)-octadecanoyl-L-lysyl-/S-(2E,6E,10E)-geranylgeranyl-L-cysteinyl-[protein]
  59764, rxn54727; Rhea 59764, 59765, 59766, 59767; not balanced as written (CPDFORMERROR)
Palmitoyl-CoA + L-lysyl-/S-(2E,6E,10E)-geranylgeranyl-L-cysteinyl-[protein] <=> CoA + H+ + N(6)-hexadecanoyl-L-lysyl-/S-(2E,6E,10E)-geranylgeranyl-L-cysteinyl-[protein]
  59768, rxn54728; Rhea 59768, 59769, 59770, 59771; not balanced as written (CPDFORMERROR)
O2 + Sorbitol => H2O2 + D-Sorbose
  59772, rxn54729; Rhea 59772, 59773, 59774, 59775
O2 + D-Lyxitol => H2O2 + D-Arabinose
  59776, rxn54730; Rhea 59776, 59777, 59778, 59779
H2O + NAD + pseudopaline <=> NADH + 2-Oxoglutarate + 2 H+ + (2S)-2-amino-4-{[(1S)-1-carboxy-2-(1H-imidazol-4-yl)ethyl]amino}butanoate
  59788, rxn54731; Rhea 59788, 59789, 59790, 59791; not balanced as written (MI:-:-2/H:1|CI:1)
Lauroyl-CoA + L-lysyl-/S-(2E,6E,10E)-geranylgeranyl-L-cysteinyl-[protein] <=> CoA + H+ + N(6)-dodecanoyl-L-lysyl-/S-(2E,6E,10E)-geranylgeranyl-L-cysteinyl-[protein]
  59796, rxn54732; Rhea 59796, 59797, 59798, 59799; not balanced as written (CPDFORMERROR)
Decanoyl-CoA + L-lysyl-/S-(2E,6E,10E)-geranylgeranyl-L-cysteinyl-[protein] <=> CoA + H+ + N(6)-decanoyl-L-lysyl-/S-(2E,6E,10E)-geranylgeranyl-L-cysteinyl-[protein]
  59800, rxn54733; Rhea 59800, 59801, 59802, 59803; not balanced as written (CPDFORMERROR)
L-Phenylalanine <=> D-Phenylalanine
  59804, rxn54734; Rhea 59804, 59805, 59806, 59807
L-Tyrosine => D-Tyrosine
  59808, rxn54735; Rhea 59808, 59809, 59810, 59811
Palmitoyl-CoA + N-terminal glycyl-[protein] <=> CoA + H+ + N-terminal N(6)-hexadecanoylglycyl-[protein]
  59812, rxn54736; Rhea 59812, 59813, 59814, 59815; not balanced as written (CPDFORMERROR)
C26-CoA + Sterols <=> CoA + Steryl-Esters
  59816, rxn54737; Rhea 59816, 59817, 59818, 59819
2 ATP <=> AMP + adenosine 3'-diphosphate,5'-triphosphate
  59820, rxn54738; Rhea 59820, 59821, 59822, 59823
H2O + S-Inosyl-L-homocysteine <=> Homocysteine + Inosine
  59828, rxn54739; dG'0 7.8 +/- 0.7 kcal/mol (eQuilibrator); MetaCyc RXN-20698; Rhea 59828, 59829, 59830, 59831
ATP + N(6)-(D-fructosyl)-L-lysyl-[protein] <=> ADP + H+ + N(6)-(3-O-phospho-D-fructosyl)-L-lysyl-[protein]
  59832, rxn54740; Rhea 59832, 59833, 59834, 59835; not balanced as written (CPDFORMERROR)
H2O + N(6)-(3-O-phospho-D-fructosyl)-L-lysyl-[protein] <=> Phosphate + 3-deoxyglucosone + L-lysyl-[protein]
  59836, rxn54741; Rhea 59836, 59837, 59838, 59839; not balanced as written (CPDFORMERROR)
NADPH + H+ + (+)-DCA <=> NADP + (R)-isodihydrodehydrodiconiferyl alcohol
  59844, rxn54742; Rhea 59844, 59845, 59846, 59847
NADPH + H+ + (2R,3S)-dihydrodehydrodiconiferyl alcohol <=> NADP + (S)-tetrahydrodehydrodiconiferyl alcohol
  59848, rxn54743; Rhea 59848, 59849, 59850, 59851
NADPH + H+ + (2S,3R)-dihydrodehydrodiconiferyl alcohol <=> NADP + (R)-tetrahydrodehydrodiconiferyl alcohol
  59852, rxn54744; Rhea 59852, 59853, 59854, 59855
H+ + artilacer + Co(I)-[tetramethylammonium-specific corrinoid protein] <=> (CH3)3N + methyl-Co(III)-[tetramethylammonium-specific corrinoid protein]
  59856, rxn54745; Rhea 59856, 59857, 59858, 59859; not balanced as written (CPDFORMERROR)
UDP-N-acetylglucosamine + 3-O-[N-acetyl-alpha-D-glucosaminyl]-L-seryl-[protein] <=> UDP + H+ + 3-O-[N-acetyl-beta-D-glucosaminyl-(1->6)-N-acetyl-alpha-D-glucosaminyl]-L-seryl-[protein]
  59860, rxn54746; Rhea 59860, 59861, 59862, 59863; not balanced as written (CPDFORMERROR)
ATP + L-Glutamine + Indolebutyric acid <=> PPi + AMP + H+ + (indol-3-yl)butanoyl-L-glutamine
  59864, rxn54747; Rhea 59864, 59865, 59866, 59867
ATP + L-Glutamine + 2,4-DB <=> PPi + AMP + H+ + 4-(2,4-dichlorophenoxy)butanoyl-L-glutamine
  59868, rxn54748; Rhea 59868, 59869, 59870, 59871
UDP-N-acetylglucosamine + L-seryl-[protein] <=> UDP + H+ + 3-O-[N-acetyl-alpha-D-glucosaminyl]-L-seryl-[protein]
  59872, rxn54749; Rhea 59872, 59873, 59874, 59875; not balanced as written (CPDFORMERROR)
ATP + L-Cysteine + Indolebutyric acid => PPi + AMP + H+ + (indol-3-yl)butanoyl-L-cysteine
  59876, rxn54750; Rhea 59876, 59877, 59878, 59879
O2 + 4-Hydroxyphenylacetate + FMNH2 => H2O + FMN + Homoprotocatechuate
  59880, rxn54751; Rhea 59880, 59881, 59882, 59883
O2 + 2-Oxoglutarate + L-Lysine + H+ + Cl- => H2O + CO2 + Succinate + 4-chloro-L-lysine
  59884, rxn54752; Rhea 59884, 59885, 59886, 59887
O2 + 2 H+ + Donor-H2 + 4-chloro-L-lysine <=> H2O + NH3 + Formaldehyde + L-2-Amino-4-chloropent-4-enoate + Sulfur-Acceptors
  59888, rxn54753; Rhea 59888, 59889, 59890, 59891; not balanced as written (CI:-2)
L-2-Amino-4-chloropent-4-enoate => H+ + Cl- + L-propargylglycine
  59892, rxn54754; Rhea 59892, 59893, 59894, 59895
ATP + L-Glutamate + L-propargylglycine <=> ADP + Phosphate + H+ + L-gamma-glutamyl-L-propargylglycine
  59896, rxn54755; dG'0 -2.8 +/- 0.7 kcal/mol (eQuilibrator); Rhea 59896, 59897, 59898, 59899
O2 + 2-Oxoglutarate + L-gamma-glutamyl-L-propargylglycine => CO2 + Succinate + L-gamma-glutamyl-(3R)-L-beta-ethynylserine
  59900, rxn54756; Rhea 59900, 59901, 59902, 59903
H2O + NADP + 4-hydroxy-2-nonenal => NADPH + 2 H+ + (E)-4-hydroxynon-2-enoate
  59912, rxn54757; dG'0 -8.6 +/- 0.4 kcal/mol (eQuilibrator); Rhea 59912, 59913, 59914, 59915
H2O + NADP + (E)-oct-2-enal => NADPH + 2 H+ + (2E)-octenoate
  59916, rxn54758; dG'0 -8.6 +/- 0.4 kcal/mol (eQuilibrator); Rhea 59916, 59917, 59918, 59919
H2O + NAD + (E)-oct-2-enal => NADH + 2 H+ + (2E)-octenoate
  59920, rxn54759; dG'0 -8.6 +/- 0.4 kcal/mol (eQuilibrator); Rhea 59920, 59921, 59922, 59923
NADP + Phycite <=> NADPH + H+ + D-Erythrose
  59928, rxn54760; dG'0 6.8 +/- 0.4 kcal/mol (eQuilibrator); Rhea 59928, 59929, 59930, 59931
H2O + 3alpha,7alpha,12alpha-trihydroxy-5beta-cholestan-26-oyl-CoA => CoA + H+ + 3alpha,7alpha,12alpha-trihydroxy-5beta-cholestan-26-oate
  59936, rxn54761; dG'0 -7.0 +/- 0.4 kcal/mol (eQuilibrator); Rhea 59936, 59937, 59938, 59939
H2O + 2-methyloctadecanoyl-CoA => CoA + H+ + 2-methyloctadecanoate
  59940, rxn54762; dG'0 -7.0 +/- 0.4 kcal/mol (eQuilibrator); Rhea 59940, 59941, 59942, 59943
H2O + prostaglandin F2alpha-CoA => CoA + H+ + PGF2a
  59948, rxn54763; dG'0 -6.7 +/- 1.5 kcal/mol (dGPredictor); Rhea 59948, 59949, 59950, 59951
H2O + 2,6-dimethylheptanoyl-CoA => CoA + H+ + 2,6-dimethylheptanoate
  59952, rxn54764; dG'0 -7.0 +/- 0.4 kcal/mol (eQuilibrator); Rhea 59952, 59953, 59954, 59955
No-Alkenyl-Thiohydroximate-O-Sulfates <=> Sulfate + S + R-CN
  59956, rxn54765; Rhea 59956, 59957, 59958, 59959
N(alpha)-acetyl-D-methionine <=> N-Acetylmethionine
  59960, rxn54766; dG'0 -0.4 +/- 0.3 kcal/mol (eQuilibrator); Rhea 59960, 59961, 59962, 59963
Octanoyl-CoA + L-seryl-[protein] <=> CoA + O-octanoyl-L-seryl-[protein]
  59964, rxn54767; Rhea 59964, 59965, 59966, 59967; not balanced as written (CPDFORMERROR)
Octanoyl-CoA + L-threonyl-[protein] <=> CoA + O-octanoyl-L-threonyl-[protein]
  59968, rxn54768; Rhea 59968, 59969, 59970, 59971; not balanced as written (CPDFORMERROR)
Decanoyl-CoA + L-seryl-[protein] <=> CoA + O-decanoyl-L-seryl-[protein]
  59972, rxn54769; Rhea 59972, 59973, 59974, 59975; not balanced as written (CPDFORMERROR)
H+ + Phenylacetic acid => CO2 + Toluol
  59976, rxn54770; MetaCyc RXN-20391; Rhea 59976, 59977, 59978, 59979
H2O + 8-Oxo-dGTP => Phosphate + H+ + 8-Oxo-dGDP
  59980, rxn54771; dG'0 -6.7 +/- 1.5 kcal/mol (dGPredictor); MetaCyc RXN-20666; Rhea 59980, 59981, 59982, 59983
H2O + H+ + N-Acyl-L-glutamine <=> L-Glutamine + a carboxylate
  59984, rxn54772; Rhea 59984, 59985, 59986, 59987
NADP + Cyclohexane-1-carboxyl-CoA <=> NADPH + H+ + Cyclohex-1-ene-1-carboxyl-CoA
  59988, rxn54773; dG'0 -1.3 +/- 0.7 kcal/mol (eQuilibrator); MetaCyc RXN-20430; Rhea 59988, 59989, 59990, 59991
H+ + Phloretate + oxidized [electron-transfer flavoprotein] <=> 4-Coumarate + Reduced electron-transferring flavoprotein
  59992, rxn54774; Rhea 59992, 59993, 59994, 59995; not balanced as written (CPDFORMERROR)
H+ + Phenylpropanoate + oxidized [electron-transfer flavoprotein] <=> (E)-Cinnamate + Reduced electron-transferring flavoprotein
  59996, rxn54775; Rhea 59996, 59997, 59998, 59999; not balanced as written (CPDFORMERROR)
O2 + Hydroxymethylphosphonate => Phosphate + Formate + 2 H+
  60000, rxn54776; MetaCyc RXN-20741; Rhea 60000, 60001, 60002, 60003
H2O + (L-glutamyl)(n+1)-gamma-L-glutamyl-L-glutamyl-[protein] <=> L-Glutamate + (L-glutamyl)(n)-gamma-L-glutamyl-L-glutamyl-[protein]
  60004, rxn54777; Rhea 60004, 60005, 60006, 60007; not balanced as written (CPDFORMERROR)
2 CTP + a tRNA precursor <=> 2 PPi + a tRNA with a 3' CC end
  60008, rxn54778; Rhea 60008, 60009, 60010, 60011; not balanced as written (CPDFORMERROR)
ATP + a tRNA with a 3' CC end <=> PPi + a tRNA with a 3' CCA end
  60012, rxn54779; Rhea 60012, 60013, 60014, 60015; not balanced as written (CPDFORMERROR)
Farnesyldiphosphate => PPi + sesquisabinene A
  60016, rxn54780; Rhea 60016, 60017, 60018, 60019
Farnesyldiphosphate => PPi + sesquisabinene B
  60020, rxn54781; Rhea 60020, 60021, 60022, 60023
H2O + Chrysanthemyl diphosphate => PPi + (R,R)-chrysanthemol
  60024, rxn54782; MetaCyc RXN-20921; Rhea 60024, 60025, 60026, 60027
H2O + Geranyldiphosphate => PPi + Terpineol-4
  60028, rxn54783; Rhea 60028, 60029, 60030, 60031
H2O + 8-oxo-GTP => Phosphate + H+ + 8-oxo-GDP
  60032, rxn54784; dG'0 -6.7 +/- 1.5 kcal/mol (dGPredictor); MetaCyc RXN-20667; Rhea 60032, 60033, 60034, 60035
UDP-D-galactopyranose + beta-D-Gal-(1<->1')-Cer <=> UDP + H+ + alpha-D-Gal-(1->4)-beta-D-Gal-(1<->1')-Cer
  60044, rxn54785; Rhea 60044, 60045, 60046, 60047
3 NADH + 3 O2 + 2 H+ + a 3beta-hydroxy-4,4-dimethylsteroid <=> 4 H2O + 3 NAD + a 3beta-hydroxy-4alpha-methylsteroid-4beta-carboxylate
  60048, rxn54786; MetaCyc RXN-20105; Rhea 60048, 60049, 60050, 60051
NADH + O2 + H+ + a 3beta-hydroxy-4,4-dimethylsteroid <=> H2O + NAD + a 3beta-hydroxy-4beta-hydroxymethyl-4alpha-methylsteroid
  60052, rxn54787; MetaCyc RXN-20106; Rhea 60052, 60053, 60054, 60055
NADH + O2 + H+ + a 3beta-hydroxy-4beta-hydroxymethyl-4alpha-methylsteroid <=> 2 H2O + NAD + a 3beta-hydroxy-4beta-formyl-4alpha-methylsteroid
  60056, rxn54788; MetaCyc RXN-20107; Rhea 60056, 60057, 60058, 60059
Cerebroside + UDP-D-galactopyranose <=> UDP + H+ + alpha-D-Gal-(1->4)-beta-D-Gal-(1<->1')-Cer(d18:1(4E))
  60060, rxn54789; Rhea 60060, 60061, 60062, 60063
NADH + O2 + a 3beta-hydroxy-4beta-formyl-4alpha-methylsteroid <=> H2O + NAD + a 3beta-hydroxy-4alpha-methylsteroid-4beta-carboxylate
  60064, rxn54790; MetaCyc RXN-20108; Rhea 60064, 60065, 60066, 60067
3 NADH + 3 O2 + 2 H+ + 14-Demethyllanosterol => 4 H2O + 3 NAD + 4beta-carboxy-4alpha-methyl-5alpha-cholesta-8,24-dien-3beta-ol
  60068, rxn54791; MetaCyc RXN-20115; Rhea 60068, 60069, 60070, 60071
NADH + O2 + H+ + 14-Demethyllanosterol => H2O + NAD + 4beta-hydroxymethyl-4alpha-methylzymosterol
  60072, rxn54792; MetaCyc RXN-20112; Rhea 60072, 60073, 60074, 60075
NADH + O2 + H+ + 4beta-hydroxymethyl-4alpha-methylzymosterol => 2 H2O + NAD + 4beta-formylmethyl-4alpha-methyl-5alpha-cholesta-8,24-dien-3beta-ol
  60076, rxn54793; MetaCyc RXN-20113; Rhea 60076, 60077, 60078, 60079
NADH + O2 + 4beta-formylmethyl-4alpha-methyl-5alpha-cholesta-8,24-dien-3beta-ol => H2O + NAD + 4beta-carboxy-4alpha-methyl-5alpha-cholesta-8,24-dien-3beta-ol
  60080, rxn54794; MetaCyc RXN-20114; Rhea 60080, 60081, 60082, 60083
NAD + a 3beta-hydroxy-4alpha-methylsteroid-4beta-carboxylate <=> NADH + CO2 + a 4alpha-methyl-3-oxosteroid
  60084, rxn54795; Rhea 60084, 60085, 60086, 60087
NADP + a 3beta-hydroxy-4alpha-methylsteroid-4beta-carboxylate <=> NADPH + CO2 + a 4alpha-methyl-3-oxosteroid
  60088, rxn54796; Rhea 60088, 60089, 60090, 60091
NAD + 4beta-carboxy-4alpha-methyl-5alpha-cholesta-8,24-dien-3beta-ol <=> NADH + CO2 + 3-Keto-4-methylzymosterol
  60092, rxn54797; Rhea 60092, 60093, 60094, 60095
NADP + 4beta-carboxy-4alpha-methyl-5alpha-cholesta-8,24-dien-3beta-ol <=> NADPH + CO2 + 3-Keto-4-methylzymosterol
  60096, rxn54798; Rhea 60096, 60097, 60098, 60099
UDP-glucose + cyanidin => UDP + Cyanidin 3-O-glucoside
  60100, rxn54799; Rhea 60100, 60101, 60102, 60103
H+ + indole-3-propionate + oxidized [electron-transfer flavoprotein] <=> Reduced electron-transferring flavoprotein + 3-(3-indolyl)acrylic acid
  60104, rxn54800; Rhea 60104, 60105, 60106, 60107; not balanced as written (CPDFORMERROR)
O2 + 2-Oxoglutarate + MePn => CO2 + Succinate + Hydroxymethylphosphonate
  60116, rxn54801; MetaCyc RXN-20740; Rhea 60116, 60117, 60118, 60119
S-Adenosyl-L-methionine + Farnesyldiphosphate => S-Adenosyl-homocysteine + H+ + pre-sodorifen diphosphate
  60120, rxn54802; MetaCyc RXN-20720; Rhea 60120, 60121, 60122, 60123
pre-sodorifen diphosphate <=> PPi + sodorifen
  60124, rxn54803; MetaCyc RXN-20719; Rhea 60124, 60125, 60126, 60127
O2 + L-Ascorbate + a 5-methyl-2'-deoxycytidine in DNA <=> CO2 + Glyoxalate + a (8S,9S)-5-glyceryl-2'-deoxycytidine in DNA
  60132, rxn54805; Rhea 60132, 60133, 60134, 60135; not balanced as written (CPDFORMERROR)
O2 + L-Ascorbate + a 5-methyl-2'-deoxycytidine in DNA <=> CO2 + Glyoxalate + a (8S,9R)-5-glyceryl-2'-deoxycytidine in DNA
  60136, rxn54806; Rhea 60136, 60137, 60138, 60139; not balanced as written (CPDFORMERROR)
ATP + L-Glutamate + L-glutamyl-[protein] <=> ADP + Phosphate + H+ + gamma-L-glutamyl-L-glutamyl-[protein]
  60144, rxn54807; Rhea 60144, 60145, 60146, 60147; not balanced as written (CPDFORMERROR)
ATP + L-Glutamate + (L-glutamyl)(n)-gamma-L-glutamyl-L-glutamyl-[protein] <=> ADP + Phosphate + H+ + (L-glutamyl)(n+1)-gamma-L-glutamyl-L-glutamyl-[protein]
  60148, rxn54808; Rhea 60148, 60149, 60150, 60151; not balanced as written (CPDFORMERROR)
H2O + gamma-L-glutamyl-L-glutamyl-[protein] <=> L-Glutamate + L-glutamyl-[protein]
  60152, rxn54809; Rhea 60152, 60153, 60154, 60155; not balanced as written (CPDFORMERROR)
S-Adenosyl-L-methionine + a guanosine in RNA <=> S-Adenosyl-homocysteine + an N(7)-methylguanosine in RNA
  60164, rxn54811; Rhea 60164, 60165, 60166, 60167; not balanced as written (CPDFORMERROR)
ATP + Carboxylic acid <=> ADP + H+ + Acyl phosphate
  60168, rxn54812; Rhea 60168, 60169, 60170, 60171
H+ + Selenophosphate + 5-methylaminomethyl-S-(2E)-geranyl-thiouridine(34) in tRNA <=> (2E)-thiogeraniol + 5-methylaminomethyl-2-(Se-phospho)selenouridine(34) in tRNA
  60172, rxn54813; Rhea 60172, 60173, 60174, 60175; not balanced as written (CPDFORMERROR)
H2O + 5-methylaminomethyl-2-(Se-phospho)selenouridine(34) in tRNA <=> Phosphate + 5-methylaminomethyl-2-selenouridine(34) in tRNA
  60176, rxn54814; Rhea 60176, 60177, 60178, 60179; not balanced as written (CPDFORMERROR)
2 O2 + 2 2-Oxoglutarate + N(6),N(6)-dimethyl-L-lysyl(9)-[histone H3] <=> 2 CO2 + 2 Succinate + 2 Formaldehyde + L-lysyl(9)-[histone H3]
  60188, rxn54816; Rhea 60188, 60189, 60190, 60191; not balanced as written (CPDFORMERROR)
O2 + 2-Oxoglutarate + N(6),N(6)-dimethyl-L-lysyl(9)-[histone H3] <=> CO2 + Succinate + Formaldehyde + N(6)-methyl-L-lysyl(9)-[histone H3]
  60192, rxn54817; Rhea 60192, 60193, 60194, 60195; not balanced as written (CPDFORMERROR)
O2 + 2-Oxoglutarate + N(6)-methyl-L-lysyl(9)-[histone H3] <=> CO2 + Succinate + Formaldehyde + L-lysyl(9)-[histone H3]
  60196, rxn54818; Rhea 60196, 60197, 60198, 60199; not balanced as written (CPDFORMERROR)
2 O2 + 2 2-Oxoglutarate + N(6),N(6),N(6)-trimethyl-L-lysyl(9)-[histone H3] <=> 2 CO2 + 2 Succinate + 2 Formaldehyde + N(6)-methyl-L-lysyl(9)-[histone H3]
  60200, rxn54819; Rhea 60200, 60201, 60202, 60203; not balanced as written (CPDFORMERROR)
O2 + 2-Oxoglutarate + N(6),N(6),N(6)-trimethyl-L-lysyl(9)-[histone H3] <=> CO2 + Succinate + Formaldehyde + N(6),N(6)-dimethyl-L-lysyl(9)-[histone H3]
  60204, rxn54820; Rhea 60204, 60205, 60206, 60207; not balanced as written (CPDFORMERROR)
3 O2 + 3 2-Oxoglutarate + N(6),N(6),N(6)-trimethyl-L-lysyl(4)-[histone H3] <=> 3 CO2 + 3 Succinate + 3 Formaldehyde + L-lysyl(4)-[histone H3]
  60208, rxn54821; Rhea 60208, 60209, 60210, 60211; not balanced as written (CPDFORMERROR)
O2 + 2-Oxoglutarate + N(6),N(6),N(6)-trimethyl-L-lysyl(4)-[histone H3] <=> CO2 + Succinate + Formaldehyde + N(6),N(6)-dimethyl-L-lysyl(4)-[histone H3]
  60212, rxn54822; Rhea 60212, 60213, 60214, 60215; not balanced as written (CPDFORMERROR)
O2 + 2-Oxoglutarate + N(6),N(6)-dimethyl-L-lysyl(4)-[histone H3] <=> CO2 + Succinate + Formaldehyde + N(6)-methyl-L-lysyl(4)-[histone H3]
  60216, rxn54823; Rhea 60216, 60217, 60218, 60219; not balanced as written (CPDFORMERROR)
O2 + 2-Oxoglutarate + N(6)-methyl-L-lysyl(4)-[histone H3] <=> CO2 + Succinate + Formaldehyde + L-lysyl(4)-[histone H3]
  60220, rxn54824; Rhea 60220, 60221, 60222, 60223; not balanced as written (CPDFORMERROR)
2 O2 + 2 2-Oxoglutarate + N(6),N(6),N(6)-trimethyl-L-lysyl(27)-[histone H3] <=> 2 CO2 + 2 Succinate + 2 Formaldehyde + N(6)-methyl-L-lysyl(27)-[histone H3]
  60224, rxn54825; Rhea 60224, 60225, 60226, 60227; not balanced as written (CPDFORMERROR)
O2 + 2-Oxoglutarate + N(6),N(6),N(6)-trimethyl-L-lysyl(27)-[histone H3] <=> CO2 + Succinate + Formaldehyde + N(6),N(6)-dimethyl-L-lysyl(27)-[histone H3]
  60228, rxn54826; Rhea 60228, 60229, 60230, 60231; not balanced as written (CPDFORMERROR)
O2 + 2-Oxoglutarate + N(6),N(6)-dimethyl-L-lysyl(27)-[histone H3] <=> CO2 + Succinate + Formaldehyde + N(6)-methyl-L-lysyl(27)-[histone H3]
  60232, rxn54827; Rhea 60232, 60233, 60234, 60235; not balanced as written (CPDFORMERROR)
2 O2 + 2 2-Oxoglutarate + N(6),N(6),N(6)-trimethyl-L-lysyl(36)-[histone H3] <=> 2 CO2 + 2 Succinate + 2 Formaldehyde + N(6)-methyl-L-lysyl(36)-[histone H3]
  60236, rxn54828; Rhea 60236, 60237, 60238, 60239; not balanced as written (CPDFORMERROR)
O2 + 2-Oxoglutarate + N(6),N(6),N(6)-trimethyl-L-lysyl(36)-[histone H3] <=> CO2 + Succinate + Formaldehyde + N(6),N(6)-dimethyl-L-lysyl(36)-[histone H3]
  60240, rxn54829; Rhea 60240, 60241, 60242, 60243; not balanced as written (CPDFORMERROR)
2 H2O + 2 Sulfur-Acceptors + N(6),N(6)-dimethyl-L-lysyl(4)-[histone H3] <=> 2 Formaldehyde + 2 Donor-H2 + L-lysyl(4)-[histone H3]
  60244, rxn54830; Rhea 60244, 60245, 60246, 60247; not balanced as written (CPDFORMERROR)
H2O + Sulfur-Acceptors + N(6),N(6)-dimethyl-L-lysyl(4)-[histone H3] <=> Formaldehyde + Donor-H2 + N(6)-methyl-L-lysyl(4)-[histone H3]
  60248, rxn54831; Rhea 60248, 60249, 60250, 60251; not balanced as written (CPDFORMERROR)
NADP + D-methylmalonyl-CoA <=> NADPH + CO2 + Acrylyl-CoA
  60252, rxn54832; Rhea 60252, 60253, 60254, 60255
H2O + Sulfur-Acceptors + N(6)-methyl-L-lysyl(4)-[histone H3] <=> Formaldehyde + Donor-H2 + L-lysyl(4)-[histone H3]
  60256, rxn54833; Rhea 60256, 60257, 60258, 60259; not balanced as written (CPDFORMERROR)
3 S-Adenosyl-L-methionine + L-lysyl(4)-[histone H3] <=> 3 S-Adenosyl-homocysteine + 3 H+ + N(6),N(6),N(6)-trimethyl-L-lysyl(4)-[histone H3]
  60260, rxn54834; Rhea 60260, 60261, 60262, 60263; not balanced as written (CPDFORMERROR)
S-Adenosyl-L-methionine + L-lysyl(4)-[histone H3] <=> S-Adenosyl-homocysteine + H+ + N(6)-methyl-L-lysyl(4)-[histone H3]
  60264, rxn54835; Rhea 60264, 60265, 60266, 60267; not balanced as written (CPDFORMERROR)